Reaction: 1-phosphatidyl-1D-myo-inositol 3-phosphate 3-phosphohydrolase
KEGG reaction R03363

## Equation
1-Phosphatidyl-1D-myo-inositol 3-phosphate + H2O <=> 1-Phosphatidyl-D-myo-inositol + Orthophosphate

## Compounds
* H2O (C00001, H2O)
* Orthophosphate (C00009, H3PO4)
* 1-Phosphatidyl-D-myo-inositol (C01194, C11H17O13PR2)
* 1-Phosphatidyl-1D-myo-inositol 3-phosphate (C04549, C11H18O16P2R2)

## Substrate-product pairs
* 1-Phosphatidyl-D-myo-inositol / 1-Phosphatidyl-1D-myo-inositol 3-phosphate (RC00078)

## Pathways
* Inositol phosphate metabolism (map00562)
* Metabolic pathways (map01100)

## Enzymes
* phosphatidylinositol-3-phosphatase (EC 3.1.3.64)
* phosphatidylinositol-3,4,5-trisphosphate 3-phosphatase (EC 3.1.3.67)

## Orthologs
* myotubularin (MTM1, K01108): human MTM1
* phosphatidylinositol-3,4,5-trisphosphate 3-phosphatase and dual-specificity protein phosphatase PTEN (PTEN, K01110): human PTEN; budding yeast TEP1; Arabidopsis PEN2, PEN3, PTEN1

## Cross-references
* RHEA: 12319
